Sterol side-chain remodeling pathway in plants and fungi
Genome-wide identification and functional validation of sterol C-22 desaturases and C-24 methyltransferases in Asparagus officinalis and Asparagus taliensis. Sylvia E. Brown, et al. Front Plant Sci. 2025 Nov 18;16(NA). PMC12671487, F1

Sterol side-chain remodeling pathway in plants and fungi. Schematic representation of sterol biosynthesis showing focal enzymes characterized in this study: sterol C-24 methyltransferase (SMT1/C24SMT) and sterol C-22 desaturase (C22SD/CYP710). The plant pathway (left) proceeds from acetyl-CoA via the mevalonate pathway to 2,3-oxidosqualene, cyclized by cycloartenol synthase (CAS) to cycloartenol. Side-chain modifications by SMT1 (C24SMT1) and SMT2 (C24SMT2) produce C24-alkyl sterols including β-sitosterol, which is converted by C22SD into stigmasterol. Brassinosteroids (BRs) are derived from campesterol. The fungal reference pathway (right, shown in blue) illustrates the lanosterol-derived route to ergosterol, highlighting Erg6 (C-24SMT) and Erg5 (Δ22-desaturase) for homology context. Solid arrows represent single enzymatic steps and dashed arrows indicate multi-step conversions
